miRNAs regulating the Nrf2 pathway
MicroRNAs in the regulation of cellular redox status and its implications in myocardial ischemia-reperfusion injury. Teresa Carbonell, et al. Redox Biol. 2020 Sep;36:101607. PMC7322687, F3

miRNAs regulating the Nrf2 pathway. In healthy cells, Nrf2 is polyubiquitinated by the KEAP1 ubiquitin ligase complex, becoming a substrate for the 26S proteasome. Under conditions of oxidative stress, KEAP1 undergoes oxidation of its reactive cysteine residues, resulting in Nrf2 dissociating from KEAP1. Free Nrf2 can translocate to the nucleus where it can interact with antioxidant response elements (AREs). CUL3, cullin-3, KEAP1, Kelch-like ECH-associated protein 1, Nrf2, nuclear factor-erythroid 2-related factor 2, Ub, Ubiquitin. (Arrow indicates activation, T arrow indicates inhibition).
